Reaction: D-alanine + N-acetyl-D-glucosaminyl-N-acetylmuramoyl-L-alanyl-meso-2,6-diaminoheptanedioyl-D-alanine = N-acetyl-beta-D-glucosaminyl-N-acetyl-D-muramoyl-L-alanyl-gamma-D-glutamyl-meso-2,6-diaminoheptanedioyl-D-alanyl-D-alanine + H2O
Mass and charge balanced.
Compounds:
- D-alanine (MNXM1105731; chebi:57416), C3H7NO2, charge 0, SMILES C[C@@H]([NH3+])C(=O)[O-]
- N-acetyl-D-glucosaminyl-N-acetylmuramoyl-L-alanyl-meso-2,6-diaminoheptanedioyl-D-alanine (MNXM1412990; chebi:233808), C37H59N7O21, charge -2, SMILES CC(=O)N[C@H]1[C@H](O[C@H]2[C@H](O[C@H](C)C(=O)N[C@@H](C)C(=O)N[C@H](CCC(=O)N[C@@H](CCC[C@@H]([NH3+])C(=O)[O-])C(=O)N[C@H](C)C(=O)[O-])C(=O)[O-])[C@@H](NC(C)=O)C(O)O[C@@H]2CO)O[C@H](CO)[C@@H](O)[C@@H]1O
- N-acetyl-beta-D-glucosaminyl-N-acetyl-D-muramoyl-L-alanyl-gamma-D-glutamyl-meso-2,6-diaminoheptanedioyl-D-alanyl-D-alanine (MNXM1412390; chebi:232792), C40H64N8O22, charge -2, SMILES CC(=O)N[C@H]1[C@H](O[C@H]2[C@H](O[C@H](C)C(=O)N[C@@H](C)C(=O)N[C@H](CCC(=O)N[C@@H](CCC[C@@H]([NH3+])C(=O)[O-])C(=O)N[C@H](C)C(=O)N[C@H](C)C(=O)[O-])C(=O)[O-])[C@@H](NC(C)=O)C(O)O[C@@H]2CO)O[C@H](CO)[C@@H](O)[C@@H]1O
- H2O (WATER; mnx:WATER), H2O, charge 0, SMILES [H]O[H]

The same reaction in each source database:
- Rhea: N-acetyl-beta-D-glucosaminyl-N-acetyl-D-muramoyl-L-alanyl-gamma-D-glutamyl-meso-2,6-diaminoheptanedioyl-D-alanyl-D-alanine + H2O = N-acetyl-D-glucosaminyl-N-acetylmuramoyl-L-alanyl-meso-2,6-diaminoheptanedioyl-D-alanine + D-alanine

Names: muramoylpentapeptide carboxypeptidase
EC numbers: 3.4.17.8 (muramoylpentapeptide carboxypeptidase)
Source identifiers: Rhea 83263
MetaNetX MNXR203694
